One subsystem of Konduru2020 - Genome-scale metabolic reconstruction and in silico analysis of rice leaf blight pathogen, Xanthomonas oryzae (BioModels MODEL1912100001), a genome-scale metabolic model of Xanthomonas oryzae: 3 reactions and 4 genes.

1. Carboxylic acid dissociation, EC 4.2.1.1
   CO2 + H2O <=> carbonic acid  (cytosol or cell or cytosol)
   Genes: XOO2423 or XOO2457

2. Nitrilase, EC 3.5.5.1
   2 H2O + Indole-3-acetonitrile <=> H+ + Indole-3-acetate + Ammonia  (cytosol or cell or cytosol)
   Genes: XOO1502 or XOO1500

3. HCO3 equilibration reaction, EC 4.2.1.1
   CO2 + H2O <=> H+ + Bicarbonate  (cytosol or cell or cytosol)
   Genes: XOO2423 or XOO2457

Subsystem: Nitrogen Metabolism